Schematic summary depicting fluoride-induced oxidative damage and adaptive response
Fluoride induces oxidative damage and SIRT1/autophagy through ROS-mediated JNK signaling. Maiko Suzuki, et al. Free Radic Biol Med. ;89:369-378. PMC4684823, F9

Schematic summary depicting fluoride-induced oxidative damage and adaptive response. Fluoride induces ROS generation that elicits JNK/c-Jun signaling. The ROS-mediated JNK/c-Jun pathway induces oxidative damage, mitochondrial damage, DNA damage, and apoptosis. Conversely, fluoride activates SIRT1/autophagy as an adaptive response through the ROS-mediated JNK/c-Jun pathway to protect cells from fluoride-induced oxidative damage.

Candidate Homo sapiens genes, from OCR of the figure and alias matching: SIRT1, UCP2, ATM
Candidate Mus musculus genes, from OCR of the figure and alias matching: Sirt1, Ucp2, Atm
